Relations of Homo sapiens SLC2A1 in Comparative Toxicogenomics Database, through Pathway Commons
Gene-to-gene relations here were derived automatically, often by joining two papers through a shared chemical. They need not mean that one gene acts on the other.

SLC2A1 catalyses a step that precedes the step catalysed by AS3MT [PMID 17064664, 22868225, 22955273, 25194983, 25349987]; GSR [PMID 1901343, 21265952, 23615963]; GSTO1 [PMID 9228080, 10783391, 10862609, 12928150, 15929903, 15970797 and 3 more]; GSTT1 [PMID 17064664, 17431481]; LDHB [PMID 21265952, 23437403, 23615963]; N6AMT1 [PMID 17064664, 21193388]; NNT [PMID 21265952, 23504317, 23615963]; NR1I3 [PMID 21265952, 23615963, 32428594]; PC [PMID 21265952, 23504317, 23615963]; SOD1 [PMID 21265952, 23615963, 29419416].
SLC2A1 changes the state of A1CF [PMID 17064664, 26598702]; AAMP [PMID 17064664, 26598702]; ABHD12B [PMID 17064664, 26598702]; ABHD5 [PMID 17064664, 26598702]; ABL1 [PMID 17064664, 24129092, 33070465]; ACOX1 [PMID 17064664, 26598702]; ACSBG1 [PMID 17064664, 26598702]; ADAT3 [PMID 17064664, 26598702]; ADH1B [PMID 17064664, 26598702]; ADH5 [PMID 17064664, 26598702]; ADIPOQ [PMID 21265952, 23615963, 24802182]; ADSL [PMID 17064664, 26598702]; AGER [PMID 19833897, 21265952, 23615963]; AGO2 [PMID 17064664, 29662624]; AHCYL2 [PMID 17064664, 26598702]; AKR1A1 [PMID 17064664, 26598702]; AKR1C1 [PMID 17064664, 26598702]; AKR1C2 [PMID 17064664, 26598702]; AKR1C3 [PMID 17064664, 26598702]; AKR1C4 [PMID 17064664, 26598702]; AKR7A3 [PMID 17064664, 26598702]; AKT1 [PMID 17064664, 18566239, 21655183]; ALB [PMID 16313995, 17064664, 21265952, 23615963, 25863441]; ALDH1A1 [PMID 17064664, 26598702]; ALDH1A3 [PMID 17064664, 26598702].
SLC2A1 changes the state of ALDH4A1 [PMID 17064664, 26598702]; ALDOC [PMID 17064664, 26598702]; ALKBH4 [PMID 17064664, 26598702]; AMD1 [PMID 17064664, 26598702]; ANKHD1 [PMID 17064664, 26598702]; ANKRD20A5P [PMID 17064664, 26598702]; ANKRD39 [PMID 17064664, 26598702]; ANKRD40 [PMID 17064664, 26598702]; ANKS1A [PMID 17064664, 26598702]; ANXA11 [PMID 17064664, 26598702]; ANXA2R [PMID 17064664, 26598702]; ANXA9 [PMID 17064664, 26598702]; AP2B1 [PMID 17064664, 26598702]; APOB [PMID 19489629, 21265952, 23615963]; APOE [PMID 17064664, 21265952, 23615963, 24802182, 26598702]; APP [PMID 2173694, 17405930, 23396969]; APTX [PMID 17064664, 26598702]; AR [PMID 17064664, 19131511]; ARFGAP3 [PMID 17064664, 26598702]; ARL8B [PMID 17064664, 26598702]; ARPC3 [PMID 17064664, 26598702]; AS3MT [PMID 17064664, 35226250]; ASB11 [PMID 17064664, 26598702]; ASB9 [PMID 17064664, 26598702]; ASRGL1 [PMID 17064664, 26598702].
SLC2A1 changes the state of ATG12 [PMID 17064664, 28978663]; ATG5 [PMID 17064664, 28978663]; ATP6V1E1 [PMID 17064664, 26598702]; AURKC [PMID 17064664, 26598702]; AZGP1 [PMID 21265952, 23615963, 24802182]; BABAM1 [PMID 17064664, 26598702]; BAX [PMID 15131059, 15735709, 16020671, 17064664, 17374990, 18412143]; BCAR1 [PMID 17064664, 26598702]; BCCIP [PMID 17064664, 26598702]; BCL2 [PMID 11739184, 15761769, 17064664, 17374990, 18412143, 20403207]; BCL2L11 [PMID 17064664, 24956101]; BCL2L12 [PMID 17064664, 26598702]; BCR [PMID 17064664, 24129092]; BDH2 [PMID 17064664, 26598702]; BECN1 [PMID 17064664, 33070465]; BID [PMID 2173694, 10648417, 10721769, 12148893, 12388107, 12684647 and 31 more]; BIRC7 [PMID 17064664, 26598702]; BUB1B [PMID 17064664, 19781537]; C1R [PMID 21265952, 23615963, 24802182]; C1S [PMID 21265952, 23615963, 24802182]; CA3 [PMID 17064664, 26598702]; CALB2 [PMID 17064664, 26598702]; CALU [PMID 21265952, 23615963, 24802182]; CAPN1 [PMID 17064664, 25258189]; CARS1 [PMID 17064664, 26598702].
SLC2A1 changes the state of CASP1 [PMID 17064664, 21265952, 23615963, 27783111, 35607288, 35961541]; CASP12 [PMID 17064664, 19695276, 21145380, 26110921, 27461142]; CASP3 [PMID 2173694, 10477740, 11146441, 11304686, 11739184, 12148893 and 99 more]; CASP4 [PMID 17064664, 22922937, 25258189, 26598702]; CASP7 [PMID 12480548, 17064664, 19695276, 20408844]; CASP8 [PMID 16434995, 17064664, 17145888, 17673311, 18359480, 18491231 and 6 more]; CASP9 [PMID 2173694, 12480548, 15688020, 17064664, 17374990, 18387645 and 25 more]; CBLN4 [PMID 17064664, 26598702]; CC2D2B [PMID 17064664, 26598702]; CCDC6 [PMID 17064664, 26598702]; CCDC92 [PMID 17064664, 26598702]; CCL18 [PMID 17064664, 18424721]; CCL2 [PMID 16600694, 17665966, 19158351, 21265952, 22036992, 23329836 and 2 more]; CCNE1 [PMID 10850458, 17064664]; CCT7 [PMID 17064664, 26598702]; CCT8 [PMID 17064664, 26598702]; CDC20 [PMID 17064664, 19781537]; CDK1 [PMID 10850458, 17064664]; CDK2 [PMID 12480548, 17064664]; CDK6 [PMID 10850458, 17064664]; CDKN1A [PMID 10850458, 12480548, 17064664, 18210215, 18822310]; CDNF [PMID 17064664, 26598702]; CEACAM1 [PMID 19924377, 21265952, 23615963]; CEBPA [PMID 21265952, 23615963, 24376792]; CEBPB [PMID 17064664, 19690170, 21265952, 23615963, 24376792].
SLC2A1 changes the state of CEBPD [PMID 21265952, 23615963, 24376792]; CELA1 [PMID 17064664, 26598702]; CENPP [PMID 17064664, 26598702]; CFL1 [PMID 21265952, 23615963, 24802182]; CHD2 [PMID 21265952, 23615963, 29042441]; CHORDC1 [PMID 17064664, 26598702]; CLIC3 [PMID 17064664, 26598702]; CNNM4 [PMID 17064664, 26598702]; CNOT9 [PMID 17064664, 26598702]; COL1A1 [PMID 21265952, 23615963, 24802182]; COL1A2 [PMID 21265952, 23615963, 24802182]; COL3A1 [PMID 21265952, 23615963, 24802182]; COL4A2 [PMID 21265952, 23615963, 24802182]; COL5A1 [PMID 21265952, 23615963, 24802182]; COL6A1 [PMID 21265952, 23615963, 24802182]; COL6A2 [PMID 21265952, 23615963, 24802182]; CORO6 [PMID 17064664, 26598702]; COX6B2 [PMID 17064664, 26598702]; CPNE1 [PMID 17064664, 26598702]; CPNE6 [PMID 17064664, 26598702]; CRABP1 [PMID 17064664, 26598702]; CRBN [PMID 17064664, 26598702]; CREBBP [PMID 17064664, 18822310]; CRIP1 [PMID 17064664, 26598702]; CRLF3 [PMID 17064664, 26598702].
SLC2A1 changes the state of CRYGN [PMID 17064664, 26598702]; CTBP1 [PMID 17064664, 26598702]; CTF1 [PMID 17064664, 26598702]; CTH [PMID 17064664, 26598702]; CTNNB1 [PMID 12181429, 17064664]; CTSL [PMID 17064664, 21265952, 23615963, 24802182, 26598702]; CXCL5 [PMID 21265952, 23615963, 32613381]; CXCL8 [PMID 17064664, 17665966, 21265952, 21682256, 21777978, 23615963 and 4 more]; CYCS [PMID 15665116, 17064664, 18359480, 18412143]; CYGB [PMID 17064664, 26598702]; CYP2D6 [PMID 17064664, 26598702]; CYP3A43 [PMID 17064664, 26598702]; CYTL1 [PMID 15761015, 17064664]; CZIB [PMID 17064664, 26598702]; DARS1 [PMID 17064664, 26598702]; DAXX [PMID 14505347, 17064664, 17081986, 19690170, 21265952, 23615963]; DBNL [PMID 15637062, 17064664]; DCTD [PMID 17064664, 26598702]; DCUN1D3 [PMID 17064664, 26598702]; DDI2 [PMID 17064664, 26598702]; DDT [PMID 17064664, 26598702]; DDX1 [PMID 17064664, 26598702]; DFFA [PMID 17064664, 26598702]; DFFB [PMID 17064664, 26598702]; DHRS1 [PMID 17064664, 26598702].
SLC2A1 changes the state of DNAJA4 [PMID 17064664, 26598702]; DNAJB11 [PMID 17064664, 26598702]; DNAJC7 [PMID 17064664, 26598702]; DNMT1 [PMID 17064664, 22558281]; DNMT3L [PMID 17064664, 26598702]; DOK3 [PMID 17064664, 26598702]; DPH2 [PMID 17064664, 26598702]; DYNC2I2 [PMID 17064664, 26598702]; E2F1 [PMID 17064664, 34042274]; EDN1 [PMID 21265952, 23615963, 24376792]; EEF1AKMT1 [PMID 17064664, 26598702]; EEF1B2 [PMID 17064664, 26598702]; EEF1D [PMID 17064664, 26598702]; EEF1E1 [PMID 17064664, 26598702]; EFCAB13 [PMID 17064664, 26598702]; EGFR [PMID 17064664, 30237564]; EIF2AK2 [PMID 17064664, 29486283]; EIF2S1 [PMID 17064664, 29486283]; EIF4B [PMID 17064664, 26598702]; EIF4G2 [PMID 17064664, 18491231]; ELAVL1 [PMID 17064664, 21649584]; ENO1 [PMID 21265952, 23615963, 24802182]; ENO2 [PMID 21265952, 23615963, 24802182]; EP300 [PMID 15031205, 17064664, 21265952, 23615963, 25192544]; ERBB2 [PMID 2173694, 18655187, 21265952, 23396969, 23615963].
SLC2A1 changes the state of ESR1 [PMID 17064664, 22558281]; EXOC5 [PMID 17064664, 26598702]; EXOSC5 [PMID 17064664, 26598702]; EZH2 [PMID 17064664, 30612216]; FAM9C [PMID 17064664, 26598702]; FERD3L [PMID 17064664, 26598702]; FGL1 [PMID 17064664, 26598702]; FKBP5 [PMID 17064664, 26598702]; FLT3 [PMID 17064664, 32284743]; FN1 [PMID 16320596, 21265952, 21829520, 23615963, 24802182]; FNDC11 [PMID 17064664, 26598702]; FOS [PMID 17064664, 18822310]; FSCN1 [PMID 17064664, 26598702]; FST [PMID 17064664, 26598702]; FTH1 [PMID 17064664, 26598702]; G6PD [PMID 17064664, 26598702]; GALE [PMID 17064664, 26598702]; GALK1 [PMID 17064664, 26598702]; GALK2 [PMID 17064664, 26598702]; GAPDH [PMID 17064664, 26598702]; GART [PMID 17064664, 26598702]; GAS2 [PMID 17064664, 26598702]; GAS8-AS1 [PMID 17064664, 26598702]; GATA3 [PMID 17064664, 19080345]; GBP5 [PMID 17064664, 26598702].
SLC2A1 changes the state of GCG [PMID 838844, 21265952, 23615963]; GCK [PMID 17064664, 26598702]; GDI1 [PMID 17064664, 26598702]; GDI2 [PMID 17064664, 26598702]; GFUS [PMID 17064664, 26598702]; GGA1 [PMID 17064664, 26598702]; GGA3 [PMID 17064664, 26598702]; GH1 [PMID 838844, 21265952, 23615963]; GHRL [PMID 21265952, 23615963, 28834253]; GKN1 [PMID 17064664, 26598702]; GLI3 [PMID 17064664, 27793025]; GLTP [PMID 17064664, 26598702]; GLUL [PMID 17064664, 26598702]; GMPS [PMID 17064664, 26598702]; GOLPH3 [PMID 17064664, 26598702]; GOPC [PMID 17064664, 26598702]; GPD1 [PMID 17064664, 26598702]; GPKOW [PMID 17064664, 26598702]; GPR119 [PMID 17064664, 26598702]; GPT [PMID 21265952, 23615963, 37586544]; GSC [PMID 17064664, 26598702]; GSDMC [PMID 17064664, 26598702]; GSDMD [PMID 21265952, 23615963, 35607288]; GSN [PMID 17064664, 21265952, 23615963, 24802182, 26598702]; GSTM5 [PMID 17064664, 26598702].
SLC2A1 changes the state of GSTZ1 [PMID 17064664, 26598702]; HACL1 [PMID 17064664, 26598702]; HAGH [PMID 17064664, 26598702]; HARS1 [PMID 17064664, 26598702]; HARS2 [PMID 17064664, 26598702]; HBB [PMID 21265952, 23615963, 25679220, 28911973]; HDAC1 [PMID 17064664, 18210215]; HENMT1 [PMID 17064664, 26598702]; HIBCH [PMID 21265952, 23615963, 24802182]; HIF1A [PMID 21265952, 23615963, 25192544]; HK1 [PMID 17064664, 26598702]; HK2 [PMID 17064664, 26598702]; HMGB1 [PMID 17064664, 19833897, 21265952, 23615963, 27807322]; HNF4A [PMID 17992261, 21265952, 23615963]; HNMT [PMID 17064664, 26598702]; HP [PMID 21265952, 23615963, 24802182]; HSD3B2 [PMID 17064664, 26598702]; HSP90AA1 [PMID 2173694, 18655187, 21265952, 23396969, 23615963]; HSP90B1 [PMID 21265952, 23615963, 24802182]; HSPB1 [PMID 21265952, 23615963, 24802182]; HYKK [PMID 17064664, 26598702]; ICAM1 [PMID 15304054, 21265952, 23615963]; IDNK [PMID 17064664, 26598702]; IGFBP2 [PMID 17064664, 26598702]; IGHA1 [PMID 17064664, 26598702].
SLC2A1 changes the state of IGHV1-69 [PMID 17064664, 26598702]; IGKC [PMID 17064664, 26598702]; IGKV1-5 [PMID 17064664, 26598702]; IGL [PMID 17064664, 26598702]; IGLV3-21 [PMID 17064664, 26598702]; IGLV3-25 [PMID 17064664, 26598702]; IL13 [PMID 17064664, 19080345]; IL18 [PMID 17064664, 21265952, 23615963, 34212273, 35226250, 35607288]; IL1B [PMID 17064664, 19861503, 21078271, 21265952, 23253724, 23615963 and 10 more]; IL1F10 [PMID 17064664, 26598702]; IL1RN [PMID 17064664, 26598702]; IL36A [PMID 17064664, 26598702]; IL3RA [PMID 17064664, 26598702]; IL6 [PMID 14766238, 15304054, 15528032, 17064664, 17665966, 21265952 and 14 more]; ILKAP [PMID 17064664, 26598702]; INS [PMID 838844, 9032110, 10430617, 10967106, 15153144, 15531508 and 24 more]; IRS1 [PMID 10430617, 21265952, 23615963]; JOSD2 [PMID 17064664, 26598702]; JUN [PMID 10780954, 17064664, 18822310, 19833897, 20074581, 21265952 and 2 more]; KCNMA1 [PMID 21265952, 21413024, 23615963]; KCNMB1 [PMID 21265952, 21413024, 23615963]; KCTD5 [PMID 17064664, 26598702]; KCTD9 [PMID 17064664, 26598702]; KHK [PMID 17064664, 26598702]; KIT [PMID 17064664, 27793025].
SLC2A1 changes the state of KLHL14 [PMID 17064664, 26598702]; KLHL32 [PMID 17064664, 26598702]; KLK3 [PMID 17064664, 19131511]; KPNA2 [PMID 17064664, 19080345]; KRTAP19-1 [PMID 17064664, 26598702]; LASP1 [PMID 17064664, 26598702]; LGALSL [PMID 17064664, 26598702]; LIMD1 [PMID 17064664, 26598702]; LITAF [PMID 17064664, 26598702]; LPAR4 [PMID 17064664, 26598702]; LRRK1 [PMID 17064664, 26598702]; LSM12 [PMID 17064664, 26598702]; LYPLA2 [PMID 17064664, 26598702]; MAFA [PMID 21265952, 23615963]; MAP1LC3B [PMID 17064664, 30677399]; MAP2K2 [PMID 17064664, 26598702]; MAP3K5 [PMID 14505347, 21265952, 23615963]; MAPK11 [PMID 17064664, 26598702]; MAPK8IP1 [PMID 17064664, 18566239]; MAT2B [PMID 17064664, 26598702]; MCL1 [PMID 17064664, 24956101]; MCM2 [PMID 17064664, 26598702]; MCM7 [PMID 17064664, 26598702]; MDFI [PMID 17064664, 26598702]; MDH1 [PMID 17064664, 26598702].
SLC2A1 changes the state of MED1 [PMID 17064664, 26598702]; MESD [PMID 17064664, 26598702]; METAP1 [PMID 17064664, 26598702]; METTL1 [PMID 17064664, 26598702]; METTL14 [PMID 17064664, 35226250]; MICU3 [PMID 17064664, 26598702]; MIF [PMID 17064664, 26598702]; MKNK1 [PMID 17064664, 29042487]; MMP1 [PMID 17064664, 21078271, 21265952, 23253724, 23615963]; MMP2 [PMID 15962302, 17064664, 18294404, 21078271, 21265952, 21969006 and 6 more]; MMP9 [PMID 15962302, 17064664, 21078271, 21265952, 23253724, 23615963 and 1 more]; MRPL37 [PMID 17064664, 26598702]; MSH2 [PMID 17064664, 26598702]; MSI1 [PMID 17064664, 29486283]; MT1G [PMID 17064664, 26598702]; MT1H [PMID 17064664, 26598702]; MT1JP [PMID 17064664, 26598702]; MT1X [PMID 17064664, 26598702]; MT2A [PMID 17064664, 26598702]; MT3 [PMID 17064664, 26598702]; MTAP [PMID 17064664, 26598702]; MTF2 [PMID 17064664, 26598702]; MTFR1L [PMID 17064664, 26598702]; MTOR [PMID 21265952, 23615963]; MYBPH [PMID 17064664, 26598702].
SLC2A1 changes the state of MYC [PMID 15761015, 17064664, 19408305]; NABP1 [PMID 17064664, 26598702]; NAMPT [PMID 21265952, 23536823, 23615963]; NANP [PMID 17064664, 26598702]; NANS [PMID 17064664, 26598702]; NAPB [PMID 17064664, 26598702]; NAPG [PMID 17064664, 26598702]; NBPF4 [PMID 17064664, 26598702]; NCOA2 [PMID 17064664, 19131511]; NCOR1 [PMID 21265952, 23615963, 33930463]; NDOR1 [PMID 17064664, 26598702]; NFKB1 [PMID 15314284, 17064664]; NLRP3 [PMID 17064664, 35226250]; NPHP4 [PMID 17064664, 26598702]; NPLOC4 [PMID 17064664, 26598702]; NR2F1 [PMID 17992261, 21265952, 23615963]; NR3C1 [PMID 17064664, 17081986]; NSDHL [PMID 17064664, 26598702]; NTAQ1 [PMID 17064664, 26598702]; NUBP1 [PMID 17064664, 26598702]; NUDT10 [PMID 17064664, 26598702]; NUDT12 [PMID 17064664, 26598702]; NUDT4 [PMID 17064664, 26598702]; ODC1 [PMID 17064664, 26598702]; OLIG2 [PMID 17064664, 26598702].
SLC2A1 changes the state of OPTN [PMID 17064664, 26598702]; OVOL2 [PMID 17064664, 26598702]; PABPC4 [PMID 17064664, 26598702]; PACSIN2 [PMID 17064664, 26598702]; PAIP2 [PMID 12820898, 21265952, 23615963]; PAK2 [PMID 17064664, 26598702]; PARP1 [PMID 2173694, 10382944, 10477740, 10648417, 10850458, 11146441 and 56 more]; PCBP1 [PMID 17064664, 26598702]; PCBP2 [PMID 17064664, 26598702]; PCDH17 [PMID 17064664, 26598702]; PCSK7 [PMID 17064664, 26598702]; PDCD2 [PMID 17064664, 26598702]; PEBP1 [PMID 21265952, 23615963, 24802182]; PFN2 [PMID 17064664, 26598702]; PFN4 [PMID 17064664, 26598702]; PGD [PMID 17064664, 26598702]; PGK1 [PMID 17064664, 26598702]; PGM1 [PMID 17064664, 26598702]; PGM3 [PMID 17064664, 26598702]; PHB1 [PMID 17064664, 26598702]; PHGDH [PMID 17064664, 26598702]; PHOSPHO2 [PMID 17064664, 26598702]; PHYHIPL [PMID 17064664, 26598702]; PIGH [PMID 17064664, 26598702]; PIK3R1 [PMID 10430617, 21265952, 23615963].
SLC2A1 changes the state of PIN1 [PMID 17064664, 30093655]; PIP4P1 [PMID 17064664, 26598702]; PKM [PMID 21265952, 23086999, 23615963]; PKNOX2 [PMID 17064664, 26598702]; PLA2G6 [PMID 17064664, 26598702]; PLA2R1 [PMID 17064664, 26598702]; PLAU [PMID 15962302, 17064664]; PLCD1 [PMID 17064664, 26598702]; PLEKHM2 [PMID 17064664, 26598702]; PML [PMID 9834237, 15748426, 17064664, 17081986, 20378816, 20609355 and 5 more]; POLD1 [PMID 17064664, 26598702]; PPARGC1A [PMID 21265952, 23615963, 35445903]; PPIL3 [PMID 17064664, 26598702]; PPM1A [PMID 17064664, 26598702]; PPP2CA [PMID 17064664, 21655183]; PRCC [PMID 17064664, 26598702]; PRDX3 [PMID 17064664, 19408305]; PRKCD [PMID 17064664, 17495969, 19662097]; PRMT5 [PMID 17064664, 26598702]; PRNP [PMID 17064664, 26598702]; PRPS2 [PMID 17064664, 26598702]; PSMB5 [PMID 21265952, 23615963, 24802182]; PSMB6 [PMID 17064664, 26598702]; PSMC3 [PMID 17064664, 26598702]; PSMD3 [PMID 17064664, 26598702].
SLC2A1 changes the state of PSMD7 [PMID 17064664, 26598702]; PTGDS [PMID 21265952, 23615963, 24802182]; PTK2 [PMID 2173694, 9734658, 10428472, 10673743, 10721769, 11027660 and 118 more]; RAB17 [PMID 17064664, 26598702]; RAB2B [PMID 17064664, 26598702]; RABL3 [PMID 17064664, 26598702]; RAD23A [PMID 17064664, 26598702]; RAP1GDS1 [PMID 17064664, 26598702]; RARA [PMID 17064664, 26110921]; RB1 [PMID 17064664, 34042274]; RBM12 [PMID 17064664, 26598702]; RBP1 [PMID 17064664, 26598702]; RBP2 [PMID 17064664, 26598702]; RELA [PMID 15314284, 17064664, 19833897, 21265952, 23615963, 28478229 and 2 more]; RIPK1 [PMID 15314284, 17064664]; RMI2 [PMID 17064664, 26598702]; RNF144A [PMID 17064664, 26598702]; RNF4 [PMID 17064664, 20943951, 23028697]; RNH1 [PMID 17064664, 26598702]; RNPEP [PMID 17064664, 26598702]; ROMO1 [PMID 17064664, 26598702]; RP2 [PMID 17064664, 26598702]; RPF2 [PMID 17064664, 26598702]; RPS6KB2 [PMID 17064664, 26598702]; RPSA [PMID 17064664, 26598702].
SLC2A1 changes the state of RRM1 [PMID 17064664, 26598702]; RUVBL1 [PMID 17064664, 26598702]; RUVBL2 [PMID 17064664, 26598702]; S100A12 [PMID 19833897, 21265952, 23615963]; S100A8 [PMID 19833897, 21265952, 23615963]; S100A9 [PMID 21265952, 23615963, 24802182]; SAT2 [PMID 17064664, 26598702]; SBSN [PMID 17064664, 26598702]; SCARB2 [PMID 17064664, 26598702]; SCIN [PMID 17064664, 26598702]; SCLY [PMID 17064664, 26598702]; SELE [PMID 15304054, 21265952, 23615963]; SENP1 [PMID 17064664, 26598702]; SEPTIN2 [PMID 17064664, 26598702]; SERPINE1 [PMID 16320596, 21265952, 23615963]; SERPINF1 [PMID 21265952, 23615963, 24802182]; SESN2 [PMID 17064664, 29662624]; SGTB [PMID 17064664, 26598702]; SH3D19 [PMID 17064664, 26598702]; SH3GL2 [PMID 17064664, 26598702]; SHBG [PMID 17992261, 21265952, 23615963]; SIRT1 [PMID 21265952, 23615963, 24451382]; SIRT5 [PMID 17064664, 26598702]; SLC2A5 [PMID 12820898, 21265952, 23615963]; SLC45A4 [PMID 17064664, 26598702].
SLC2A1 changes the state of SMPDL3A [PMID 17064664, 26598702]; SMR3A [PMID 17064664, 26598702]; SNX12 [PMID 17064664, 26598702]; SOD1 [PMID 12626432, 21265952, 23615963]; SOD2 [PMID 17309078, 21265952, 23615963, 24802182]; SP1 [PMID 15761015, 17064664]; SPACA9 [PMID 17064664, 26598702]; SPDYC [PMID 17064664, 26598702]; SPEG [PMID 17064664, 26598702]; SPINT1 [PMID 17064664, 26598702]; SPR [PMID 17064664, 26598702]; SPRR2G [PMID 17064664, 26598702]; SPRR3 [PMID 17064664, 26598702]; SPRYD7 [PMID 17064664, 26598702]; SQSTM1 [PMID 17064664, 30237564, 32284743]; SRI [PMID 17064664, 21265952, 23615963, 26598702, 33930463]; STAT4 [PMID 17064664, 26598702]; STIP1 [PMID 17064664, 26598702]; STOML2 [PMID 17064664, 26598702]; STUB1 [PMID 17064664, 26598702]; SUMO1 [PMID 9834237, 17064664, 20943951, 26060329]; SUMO2 [PMID 17064664, 20943951, 26060329]; SYNJ2BP [PMID 17064664, 26598702]; TAGLN [PMID 17064664, 21265952, 23615963, 24802182, 26598702]; TAS1R1 [PMID 21265952, 23615963, 33992720].
SLC2A1 changes the state of TAS1R2 [PMID 21265952, 23615963, 33992720]; TAS1R3 [PMID 21265952, 23615963, 33992720]; TCF19 [PMID 21265952, 23615963, 29042441]; TENT5C [PMID 17064664, 26598702]; TERF2IP [PMID 17064664, 26598702]; TERT [PMID 15761015, 17064664]; TES [PMID 17064664, 26598702]; TGFB1 [PMID 17199790, 21265952, 23615963]; TGIF1 [PMID 17064664, 18210215, 20074581, 21649584]; THOC3 [PMID 17064664, 26598702]; THOP1 [PMID 17064664, 26598702]; TIGAR [PMID 17064664, 26598702]; TIMP1 [PMID 21265952, 23615963, 24802182]; TKT [PMID 17064664, 26598702]; TLE5 [PMID 17064664, 26598702]; TMEM128 [PMID 17064664, 26598702]; TMEM130 [PMID 17064664, 26598702]; TNF [PMID 11726202, 17064664, 21078271, 21265952, 23615963, 24140498 and 8 more]; TNFRSF11B [PMID 19924377, 21265952, 23615963]; TNNT2 [PMID 17064664, 26598702]; TOMM34 [PMID 17064664, 26598702]; TOX4 [PMID 17064664, 26598702]; TP53 [PMID 15031205, 17064664, 34042274]; TP53AIP1 [PMID 15031205, 17064664]; TP73 [PMID 15031205, 17064664].
SLC2A1 changes the state of TPI1 [PMID 17064664, 26598702]; TPM3P9 [PMID 17064664, 26598702]; TPMT [PMID 17064664, 26598702]; TPO [PMID 17064664, 26598702]; TRIM10 [PMID 17064664, 26598702]; TRIM27 [PMID 17064664, 26598702]; TRUB1 [PMID 17064664, 26598702]; TSC22D3 [PMID 17064664, 17081986]; TSPAN31 [PMID 17064664, 26598702]; TTC1 [PMID 17064664, 26598702]; TXN [PMID 21265952, 23615963, 24802182]; TYMP [PMID 17064664, 26598702]; TYW3 [PMID 17064664, 26598702]; UBA5 [PMID 17064664, 26598702]; UBE2D2 [PMID 17064664, 26598702]; UBE2I [PMID 17064664, 20378816]; UBE2Z [PMID 17064664, 26598702]; UCHL3 [PMID 21265952, 23615963, 24802182]; VCAM1 [PMID 15304054, 21265952, 23615963]; VCF2 [PMID 17064664, 26598702]; VDAC1 [PMID 17064664, 17374990, 20937774]; VEGFA [PMID 12147617, 17064664, 21265952, 23615963, 36229210]; VIM [PMID 21265952, 23615963, 24802182]; VPS37B [PMID 17064664, 26598702]; WIPF1 [PMID 17064664, 26598702].
SLC2A1 changes the state of XBP1 [PMID 17064664, 21265952, 22922937, 23615963, 31022492]; XPO1 [PMID 17064664, 33070465]; XRCC5 [PMID 21265952, 22926048, 23615963]; XRCC6 [PMID 21265952, 22926048, 23615963]; YKT6 [PMID 17064664, 26598702]; YPEL5 [PMID 17064664, 26598702]; YWHAH [PMID 17064664, 30572915]; YWHAQ [PMID 17064664, 33070465]; YY1 [PMID 21265952, 23615963, 35445903]; ZHX3 [PMID 17064664, 26598702]; ZNF213 [PMID 17064664, 26598702]; ZNF428 [PMID 17064664, 26598702]; ZNF576 [PMID 17064664, 26598702]; ZNF641 [PMID 17064664, 26598702]; ZNF81 [PMID 17064664, 26598702]; ZPR1 [PMID 17064664, 26598702]; ZSCAN2 [PMID 17064664, 26598702].
SLC2A1 has its expression controlled by AHR [PMID 31251971]; ATF4 [PMID 32569804, 36640941]; ATG4B; CTNNBIP1 [PMID 34900531]; FGF2 [PMID 37664457]; HIF1A [PMID 9436976, 14645546, 15280364, 17442736, 30448556]; HMGA2 [PMID 34481905]; INS; NOG [PMID 27188386]; PKM [PMID 31251971, 31724279]; PPIF [PMID 31874198]; PRNP; PTEN [PMID 19808899]; ST6GAL1 [PMID 29475939]; TGFB1; TNF [PMID 30547786].
SLC2A1 is affected by (-)-epigallocatechin 3-gallate [PMID 22079256]; (S)-naringenin [PMID 14642735]; 1,4-benzoquinone [PMID 30448556]; 17beta-estradiol [PMID 14605097, 15350188]; 17beta-hydroxy-5alpha-androstan-3-one [PMID 29581250]; 2,2',4,4',5,5'-hexachlorobiphenyl [PMID 30821169]; 2,3',4,4',5-Pentachlorobiphenyl [PMID 30821169, 31251971]; 2,3,7,8-tetrachlorodibenzodioxine [PMID 17035482, 17872374, 19684285, 20106945, 20959002, 21570461 and 5 more]; 2-(2-amino-3-methoxyphenyl)chromen-4-one [PMID 19808899, 31724279]; 3,3',4,4',5-pentachlorobiphenyl [PMID 30821169, 35618242]; 3,3',5-triiodo-L-thyronine [PMID 15507505]; 3-methyladenine [PMID 32569804, 34481905, 36336208]; 4,4'-sulfonyldiphenol [PMID 27685785, 35457000]; 4-phenylbutyric acid [PMID 32569804, 36473502]; 5-fluorouracil [PMID 16253763, 16595493]; 7-hydroxyflavone [PMID 14642735]; ATP [PMID 11420438]; Aluminum [PMID 16979867]; Arsenic [PMID 31398423]; Arsenic Trioxide [PMID 20458559, 35714947]; CCCP [PMID 34481905]; CH-223191 [PMID 23152189]; Copper [PMID 20971185, 25167922, 30911355]; Cyclofenil [PMID 14642735]; DDT [PMID 31724279].
SLC2A1 is affected by Delta(9)-tetrahydrocannabinol [PMID 31953475]; Dihydrotanshinone I [PMID 26282490]; EPZ015666 [PMID 31712395]; Genipin [PMID 29630948]; Glucose [PMID 11420438, 15864539, 31398423]; Glyphosate [PMID 30605748]; L-mimosine [PMID 25469848]; LY294002 [PMID 19808899, 35122754]; Monobutylphthalate [PMID 36736749, 38048874]; N(alpha)-methyl-L-tryptophan [PMID 31054353]; N-acetyl-L-cysteine [PMID 30821169, 31251971, 31724279]; N-benzyloxycarbonyl-L-leucyl-L-leucyl-L-leucinal [PMID 17442736, 31850806, 32461003]; Nonidet P-40 [PMID 26552463]; Resveratrol [PMID 23615963]; Rosiglitazone [PMID 17148569, 25596134, 29127035, 29910772]; WZB-117 [PMID 36870413]; Yessotoxin [PMID 30679557]; acadesine [PMID 15864539]; aflatoxin B1 [PMID 30157460]; all-trans-retinoic acid [PMID 23724009]; alpha-naphthoflavone [PMID 23152189]; amiodarone [PMID 36586010]; apigenin [PMID 36870413, 37437745]; aristolochic acid A [PMID 33212167]; atrazine [PMID 22378314, 27614199].
SLC2A1 is affected by azaspiracid [PMID 28939011]; barbiturates [PMID 18455367]; beauvericin [PMID 32407736]; benzatropine [PMID 34122009]; benzo[a]pyrene [PMID 20106945, 21569818, 21632981, 22228805, 27195522, 27901495 and 1 more]; benzo[a]pyrene diol epoxide I [PMID 26238291]; beta-naphthoflavone [PMID 29521512, 32858204]; bis(2-ethylhexyl) phthalate [PMID 19000923, 31163220]; bisphenol A [PMID 12075121, 15901920, 24349194, 25181051, 25784278, 30816183 and 6 more]; bruceine D [PMID 34900531]; bucladesine [PMID 18948400]; cadmium atom [PMID 22562489, 34481905, 36336208]; cadmium dichloride [PMID 12160620, 12760830, 19010381, 25596134, 30615929]; caffeine [PMID 25486098, 35688186]; cannabidiol [PMID 34122009]; celecoxib [PMID 19327236]; chelator [PMID 30911355]; chloral hydrate [PMID 18455367]; chloroacetaldehyde [PMID 25596134]; chloropicrin [PMID 26352163, 28476498]; chromium(6+) [PMID 30690063]; cidofovir anhydrous [PMID 25596134]; ciprofloxacin [PMID 19022360]; cisplatin [PMID 25596134, 27392435, 29690507]; cobalt dichloride [PMID 7493931, 11043581, 12032628, 12819242, 15525582, 17553155 and 15 more].
SLC2A1 is affected by copper(II) chloride [PMID 15741220]; copper(II) sulfate [PMID 19549813]; curcumin [PMID 36640941]; cycloheximide [PMID 19684285]; cyclosporin A [PMID 12081571, 19770486, 25562108, 25596134]; cytarabine [PMID 21198554]; cytochalasin B [PMID 8457197, 22363641]; daidzein [PMID 14642735]; deguelin [PMID 33512557]; desferrioxamine B [PMID 12032628, 21558026, 36116563]; diallyl trisulfide [PMID 34995734]; diazepam [PMID 18455367]; dibenz[a,h]anthracene [PMID 16269432]; dicrotophos [PMID 28302478]; diethylstilbestrol [PMID 14642735]; dinophysistoxin 1 [PMID 28939011]; dioxygen [PMID 7493931, 10780954, 11524615, 12032628, 15525582, 15741220 and 28 more]; dorsomorphin [PMID 27188386]; doxorubicin [PMID 16595493, 22908232, 29803840, 34296331]; enniatin [PMID 32407736]; ethanol [PMID 23378141]; ethyl methanesulfonate [PMID 23649840]; eupatilin [PMID 36870413]; fenbendazole [PMID 35569513]; folic acid [PMID 23378141].
SLC2A1 is affected by formaldehyde [PMID 36116563]; genistein [PMID 14642735]; glycidyl methacrylate [PMID 36641056]; glycine [PMID 30605748]; hexadecanoic acid [PMID 30547786]; hispidulin [PMID 36870413]; hydrogen peroxide [PMID 20044591, 21179406, 35196519]; ibuprofen [PMID 12912967, 25596134]; ifosfamide [PMID 25596134]; imatinib methanesulfonate [PMID 33070465]; isoliquiritigenin [PMID 14642735]; ivermectin [PMID 32959892]; kaempferide [PMID 21865046]; kaempferol [PMID 14642735, 25719685, 36870413]; lead(0) [PMID 31874198, 34508822]; leflunomide [PMID 28988120]; luteolin [PMID 36870413]; mebendazole [PMID 37473966]; menadione [PMID 20044591]; methyl methanesulfonate [PMID 23649840]; methylmercury chloride [PMID 23179753, 27188386]; minocycline [PMID 24292262]; mono(2-ethylhexyl) phthalate [PMID 38048874]; myricetin [PMID 14642735, 36116563]; nickel atom [PMID 24768652, 25583101, 27452194].
SLC2A1 is affected by nickel dichloride [PMID 12426141, 12729255, 12839937, 22110744, 27452194, 33596451]; niclosamide [PMID 22576131]; nobiletin [PMID 36870413]; ochratoxin A [PMID 32835834]; ofloxacin [PMID 19022360]; okadaic acid [PMID 19000923, 28939011]; oleic acid [PMID 30547786]; organoselenium compound [PMID 25167922]; ozone [PMID 27206323]; p-chloromercuribenzoic acid [PMID 26272509, 27188386]; pentobarbital [PMID 10590023]; perfluorooctane-1-sulfonic acid [PMID 32790152]; perfluorooctanoic acid [PMID 27614199, 32790152, 36326898]; phenobarbital [PMID 10590023, 19159669, 23091169]; phenylmercury acetate [PMID 26272509, 27188386]; phloretin [PMID 14642735]; polyphenol [PMID 22279137]; potassium chromate [PMID 22079256]; potassium dichromate [PMID 32569804, 36473502]; prochloraz [PMID 30879083]; progesterone [PMID 15350188, 18948400]; propofol [PMID 36207479]; protoporphyrin [PMID 23624237]; quercetin [PMID 14642735, 20596804, 26943884, 36870413]; rotenone [PMID 19091749, 36586010].
SLC2A1 is affected by roxadustat [PMID 33596451]; sevoflurane [PMID 36207479]; sinensetin [PMID 36870413]; sirolimus [PMID 36336208]; sodium arsenite [PMID 12760830, 20886546, 25576766, 26876454, 31170414, 36586010]; sodium dichromate [PMID 12760830]; sunitinib [PMID 31533062]; tamoxifen [PMID 14642735]; temozolomide [PMID 31758290]; tetraethylenepentamine [PMID 25100165]; tetrathiomolybdate(2-) [PMID 37290678]; thimerosal [PMID 27188386]; tolfenamic acid [PMID 31381904]; torkinib [PMID 30679557]; trichostatin A [PMID 15901671, 24935251]; triclosan [PMID 30510588, 38048832]; tris(2-butoxyethyl) phosphate [PMID 29024780]; troglitazone [PMID 8895337, 9544743, 9589670, 10726906, 11162573, 28973697]; tunicamycin [PMID 22378314, 24370435, 36473502]; ubiquinone-0 [PMID 36847822]; valproic acid [PMID 15901671, 18455367, 23179753, 24935251, 27188386, 28001369]; vorinostat [PMID 27188386]; zidovudine [PMID 24292225]; zinc dichloride [PMID 22202117].